Nitrate reduction (assimilation) in Escherichia coli (strain ATCC 8739 / DSM 1576 / NBRC 3972 / NCIMB 8545 / WDCM 00012 / Crooks)

Class: Nitrogen metabolism

Member: Cytochrome c-552, gene nrfA (EcolC_3957), UniProt B1IUI1, EC 1.7.2.2
  6 Fe(III)-[cytochrome c] + NH4(+) + 2 H2O = 6 Fe(II)-[cytochrome c] + nitrite + 8 H(+) [RHEA:13089]
  Cofactors: Ca(2+), heme c
  Location: Periplasm
  Function: Catalyzes the reduction of nitrite to ammonia, consuming six electrons in the process.
  Evidence for the pathway: by sequence model
